Left side:
- D-proline [D-proline zwitterion] (outside): CHEBI:57726; formula C5H9NO2, charge 0; SMILES O=C([O-])[C@H]1CCC[NH2+]1
- H(+) [hydron] (outside): CHEBI:15378; formula H, charge 1; SMILES [H+]
Right side:
- D-proline [D-proline zwitterion] (inside): CHEBI:57726; formula C5H9NO2, charge 0; SMILES O=C([O-])[C@H]1CCC[NH2+]1
- H(+) [hydron] (inside): CHEBI:15378; formula H, charge 1; SMILES [H+]
Reaction SMILES (left to right): O=C([O-])[C@H]1CCC[NH2+]1.[H+]>>O=C([O-])[C@H]1CCC[NH2+]1.[H+]
Status: approved, transport across a membrane, chemically balanced.

Enzymes curated in Swiss-Prot (6 proteins, 3 organisms):
- Mus musculus (Mouse): Slc36a2, Proton-coupled amino acid transporter 2 (Q8BHK3; experimental; PMID:15291811); Slc36a1, Proton-coupled amino acid transporter 1 (Q8K4D3; experimental; PMID:11959859)
- Rattus norvegicus (Rat): Slc36a2, Proton-coupled amino acid transporter 2 (Q8K415; experimental; PMID:15644866); Slc36a1, Proton-coupled amino acid transporter 1 (Q924A5; experimental; PMID:12598615)
- Homo sapiens (Human): SLC36A2, Proton-coupled amino acid transporter 2 (Q495M3; by similarity); SLC36A1, Proton-coupled amino acid transporter 1 (Q7Z2H8; by similarity)

Literature: PMID:15291811, PMID:11959859

These participants make up RHEA:70643: D-proline(out) + H(+)(out) = D-proline(in) + H(+)(in)
